Compound: C20914
KEGG compound C20914
Also called: Tabtoxin biosynthesis intermediate 4

Properties:
  Formula: C7H14N2O4
  Exact mass: 190.0954
  Mol weight: 190.20

Reactions:
  C20913 <=> C20914 + CO2 (R10887, EC 4.1.1.-)
  C20914 + L-Threonine <=> C20915 (R10888)

Pathways:
  Monobactam biosynthesis (map00261)
  Biosynthesis of secondary metabolites (map01110)

Cross-references:
  PubChem: 254741377
